Exported parasite proteins associated with Maurer’s clefts

Organism: Plasmodium falciparum 3D7
Source: Malaria Parasite Metabolic Pathways (MPMP)

Roles in the map and the genes that fill them:
- Disulfide isomerase (EC 5.3.4.1): PF3D7_0827900 (protein disulfide isomerase)
- ETRAMP10.2: PF3D7_1033200 (early transcribed membrane protein 10.2)
- PfG174: PF3D7_0731300 (Plasmodium exported protein (PHISTb), unknown function)
- PfJ13: PF3D7_1001000 (chondroitin sulfate a ligand; plasmodium exported protein (hyp12))
- PfJ23: PF3D7_1001900 (Plasmodium exported protein (hyp16), unknown function)
- Pfmc-2TM: PF3D7_0114100 (Pfmc-2TM Maurer's cleft two transmembrane protein)
- PHISTb: PF3D7_0401800 (Plasmodium exported protein (PHISTb), unknown function)
- PIESP2: PF3D7_0501200 (parasite-infected erythrocyte surface protein)
- RhopH complex: PF3D7_0929400 (high molecular weight rhoptry protein 2)
- serine/threonine protein phosphatase (EC 3.1.3.16): PF3D7_1414400 (serine/threonine protein phosphatase PP1)
- skeleton binding protein: PF3D7_0501300 (skeleton-binding protein 1)

Category: Physiology > Protein Export
